TRIM25: pathway-derived functional interactions
Reactome functional interaction network. Organism: Homo sapiens.

TRIM25 acts on [catalysis, inhibition, same complex, shared input] TBK1.
TRIM25 acts on [catalysis, same complex, shared input] CHUK, IKBKB, IKBKG.
TRIM25 acts on [catalysis, shared input] ISG15, UBA7.
TRIM25 is acted on by [catalysis, inhibition, shared input] RNF135, TRIM4.
TRIM25 is acted on by [catalysis, same complex, shared input] ITCH.
TRIM25 is acted on by [catalysis] OTUD5, RNF216.
TRIM25 is acted on by [expression control] EP300, STAT2, STAT3, TAF1.
TRIM25 is functionally linked, without direction, to [catalysis, inhibition, same complex, same reaction, shared input] RIGI.
TRIM25 is functionally linked, without direction, to [same complex, same reaction, shared input] MAVS, NLRC5.
TRIM25 is functionally linked, without direction, to [same complex, shared input] ATG12, ATG5, CASP10, CASP8, FADD, IKBKE, IRF3, IRF7, MAP3K1, PCBP2, PCNA, POLH, POLI, POLK, REV1, RFC1, RFC2, RFC3, RFC4, RFC5, RIPK1, RPA1, RPA2, RPA3, RPS27A, TANK, TRAF2, TRAF3, TRAF6, UBA52, UBB, UBC.
TRIM25 is functionally linked, without direction, to [same complex] UBE2L6.
TRIM25 is functionally linked, without direction, to [same reaction] NLRX1.
TRIM25 is functionally linked, without direction, to [shared input] IFIH1, SIKE1.